Stigmasterol
Mus musculus, Comparative Toxicogenomics Database, MeSH D013265

Stigmasterol results in decreased expression of mRNA:
- Gabarap, Ifi35, Nanog, Nr0b1, Nr1h4, Rpl18a, Rpl31, Rpl36, Rpph1, Rps14, Rps27, Rps27rt, Rps7, Stra8, Tm2d3, Zbtb16 (PMID 30245210)

Interactions in context:
- [bisphenol A co-treated with Stigmasterol] results in increased expression of ABCB11 mRNA (PMID 30245210)
- NR1H4 gene mutant form inhibits the reaction [[bisphenol A co-treated with Stigmasterol] results in increased expression of ABCB11 mRNA] (PMID 30245210)
- [NR1H4 gene mutant form affects the susceptibility to Stigmasterol] which results in decreased expression of ANKRD1 mRNA (PMID 30245210)
- [bisphenol A co-treated with Stigmasterol] results in increased expression of APOA1 mRNA (PMID 30245210)
- NR1H4 gene mutant form inhibits the reaction [[bisphenol A co-treated with Stigmasterol] results in increased expression of APOA1 mRNA] (PMID 30245210)
- Stigmasterol promotes the reaction [GW 4064 results in increased expression of APOA1 mRNA] (PMID 30245210)
- [NR1H4 gene mutant form affects the susceptibility to Stigmasterol] which results in decreased expression of BRINP3 mRNA (PMID 30245210)
- [bisphenol A co-treated with Stigmasterol] results in increased expression of CLDN11 mRNA (PMID 30245210)
- NR1H4 gene mutant form inhibits the reaction [[bisphenol A co-treated with Stigmasterol] results in increased expression of CLDN11 mRNA] (PMID 30245210)
- [bisphenol A co-treated with Stigmasterol] results in increased expression of DNMT3L mRNA (PMID 30245210)
- NR1H4 gene mutant form inhibits the reaction [[bisphenol A co-treated with Stigmasterol] results in increased expression of DNMT3L mRNA] (PMID 30245210)
- [bisphenol A co-treated with Stigmasterol] results in increased expression of ESR1 mRNA (PMID 30245210)
- NR1H4 gene mutant form inhibits the reaction [[bisphenol A co-treated with Stigmasterol] results in increased expression of ESR1 mRNA] (PMID 30245210)
- Stigmasterol inhibits the reaction [GW 4064 results in decreased expression of FSHR mRNA] (PMID 30245210)
- [bisphenol A co-treated with Stigmasterol] results in decreased expression of GFRA1 mRNA (PMID 30245210)
- NR1H4 gene mutant form inhibits the reaction [[bisphenol A co-treated with Stigmasterol] results in decreased expression of GFRA1 mRNA] (PMID 30245210)
- Stigmasterol inhibits the reaction [GW 4064 results in decreased expression of GFRA1 mRNA] (PMID 30245210)
- [NR1H4 gene mutant form affects the susceptibility to Stigmasterol] which results in decreased expression of HOXA5 mRNA (PMID 30245210)
- Stigmasterol inhibits the reaction [Lipopolysaccharides results in increased expression of IL6 mRNA] (PMID 23535395)
- [NR1H4 gene mutant form affects the susceptibility to Stigmasterol] which results in decreased expression of MYBPC2 mRNA (PMID 30245210)
- [bisphenol A co-treated with Stigmasterol] results in decreased expression of NANOG mRNA (PMID 30245210)
- Stigmasterol inhibits the reaction [GW 4064 results in decreased expression of NANOG mRNA] (PMID 30245210)
- Stigmasterol inhibits the reaction [Lipopolysaccharides results in increased expression of NOS2 mRNA] (PMID 23535395)
- Stigmasterol inhibits the reaction [Lipopolysaccharides results in increased expression of NOS2 protein] (PMID 23535395)
- [bisphenol A co-treated with Stigmasterol] results in increased expression of NR0B1 mRNA (PMID 30245210)
- GW 4064 promotes the reaction [Stigmasterol results in increased expression of NR0B1 mRNA] (PMID 30245210)
- NR1H4 gene mutant form inhibits the reaction [[bisphenol A co-treated with Stigmasterol] results in increased expression of NR0B1 mRNA] (PMID 30245210)
- NR1H4 gene mutant form inhibits the reaction [Stigmasterol results in decreased expression of NR0B1 mRNA] (PMID 30245210)
- Stigmasterol inhibits the reaction [GW 4064 results in decreased expression of NR0B1 mRNA] (PMID 30245210)
- Stigmasterol promotes the reaction [GW 4064 results in increased expression of NR0B2 mRNA] (PMID 30245210)
- [bisphenol A co-treated with Stigmasterol] results in decreased expression of NR1H4 mRNA (PMID 30245210)
- NR1H4 gene mutant form affects the susceptibility to Stigmasterol (PMID 30245210)
- NR1H4 gene mutant form inhibits the reaction [[bisphenol A co-treated with Stigmasterol] results in decreased expression of ZBTB16 mRNA] (PMID 30245210)
- NR1H4 gene mutant form inhibits the reaction [Stigmasterol results in decreased expression of ZBTB16 mRNA] (PMID 30245210)
- Stigmasterol inhibits the reaction [Lipopolysaccharides results in increased expression of PTGS2 mRNA] (PMID 23535395)
- Stigmasterol inhibits the reaction [Lipopolysaccharides results in increased expression of PTGS2 protein] (PMID 23535395)
- GW 4064 inhibits the reaction [Stigmasterol results in decreased expression of STRA8 mRNA] (PMID 30245210)
- Stigmasterol inhibits the reaction [GW 4064 results in decreased expression of STRA8 mRNA] (PMID 30245210)
- Stigmasterol inhibits the reaction [Lipopolysaccharides results in increased expression of TNF mRNA] (PMID 23535395)
- [bisphenol A co-treated with Stigmasterol] results in decreased expression of ZBTB16 mRNA (PMID 30245210)
- Stigmasterol inhibits the reaction [GW 4064 results in decreased expression of ZBTB16 mRNA] (PMID 30245210)

Effects on cell and tissue processes:
- [bisphenol A co-treated with Stigmasterol] affects male germ-line stem cell population maintenance, in Seminiferous Tubules (PMID 30245210)
- GW 4064 inhibits the reaction [Stigmasterol results in decreased male germ-line stem cell population maintenance], in Seminiferous Tubules (PMID 30245210)
- NR1H4 gene mutant form inhibits the reaction [[bisphenol A co-treated with Stigmasterol] results in increased male germ-line stem cell population maintenance], in Seminiferous Tubules (PMID 30245210)
- NR1H4 gene mutant form inhibits the reaction [Stigmasterol results in decreased male germ-line stem cell population maintenance], in Seminiferous Tubules (PMID 30245210)
- Stigmasterol results in decreased male germ-line stem cell population maintenance, in Seminiferous Tubules (PMID 30245210)
- Stigmasterol inhibits the reaction [[Lipopolysaccharides results in increased prostaglandin production involved in inflammatory response] which results in increased abundance of Dinoprostone], in RAW 264.7 Cells (PMID 23535395)
- [bisphenol A co-treated with Stigmasterol] results in increased Sertoli cell development, in Seminiferous Tubules (PMID 30245210)
- NR1H4 gene mutant form inhibits the reaction [[bisphenol A co-treated with Stigmasterol] results in increased Sertoli cell development], in Seminiferous Tubules (PMID 30245210)
- Stigmasterol inhibits the reaction [GW 4064 results in increased Sertoli cell development], in Seminiferous Tubules (PMID 30245210)
- [bisphenol A co-treated with Stigmasterol] affects Sertoli cell proliferation, in Seminiferous Tubules (PMID 30245210)
- [NR1H4 gene mutant form affects the susceptibility to Stigmasterol] which results in increased Sertoli cell proliferation, in Testis (PMID 30245210)
- NR1H4 gene mutant form inhibits the reaction [[bisphenol A co-treated with Stigmasterol] results in decreased Sertoli cell proliferation], in Seminiferous Tubules (PMID 30245210)
- [bisphenol A co-treated with Stigmasterol] results in decreased spermatid development, in Epididymis (PMID 30245210)
- NR1H4 gene mutant form inhibits the reaction [[bisphenol A co-treated with Stigmasterol] results in decreased spermatid development], in Epididymis (PMID 30245210)
- [bisphenol A co-treated with Stigmasterol] results in decreased spermatocyte division, in Testis (PMID 30245210)
- NR1H4 gene mutant form inhibits the reaction [[bisphenol A co-treated with Stigmasterol] results in decreased spermatocyte division], in Testis (PMID 30245210)
